Organism: Escherichia coli O81 (strain ED1a)

Sub-pathway: (R)-lactate from methylglyoxal
Step 2 of 2: Hydroxyacylglutathione hydrolase, gene gloB (ECED1_0217), UniProt B7MQ21, EC 3.1.2.6
  an S-(2-hydroxyacyl)glutathione + H2O = a 2-hydroxy carboxylate + glutathione + H(+) [RHEA:21864]
  Cofactors: Zn(2+)
  Function: Thiolesterase that catalyzes the hydrolysis of S-D-lactoyl-glutathione to form glutathione and D-lactic acid.
  Evidence for the pathway: by sequence model

Pathway: methylglyoxal degradation (secondary metabolite metabolism) in Escherichia coli O81 (strain ED1a).
